Glycolysis in Neisseria meningitidis serogroup A / serotype 4A (strain DSM 15465 / Z2491)

Class: Carbohydrate degradation

Sub-pathway: D-glyceraldehyde 3-phosphate and glycerone phosphate from D-glucose
Step 2 of 4: Glucose-6-phosphate isomerase 1, gene pgi1 (NMA1604), UniProt Q9JTW1, EC 5.3.1.9
  alpha-D-glucose 6-phosphate = beta-D-fructose 6-phosphate [RHEA:11816]
  Location: Cytoplasm
  Function: Catalyzes the reversible isomerization of glucose-6-phosphate to fructose-6-phosphate.
  Evidence for the pathway: by sequence model
Step 2 of 4: Glucose-6-phosphate isomerase 2, gene pgi2 (NMA2154), UniProt Q9JSS6, EC 5.3.1.9
  alpha-D-glucose 6-phosphate = beta-D-fructose 6-phosphate [RHEA:11816]
  Location: Cytoplasm
  Function: Catalyzes the reversible isomerization of glucose-6-phosphate to fructose-6-phosphate.
  Evidence for the pathway: by sequence model

Sub-pathway: D-glyceraldehyde 3-phosphate from glycerone phosphate
Step 1 of 1: Triosephosphate isomerase, gene tpiA (NMA0570), UniProt Q9JW31, EC 5.3.1.1
  D-glyceraldehyde 3-phosphate = dihydroxyacetone phosphate [RHEA:18585]
  Location: Cytoplasm
  Evidence for the pathway: by sequence model

Sub-pathway: pyruvate from D-glyceraldehyde 3-phosphate
Step 2 of 5: Phosphoglycerate kinase, gene pgk (NMA0257), UniProt Q9JWS8, EC 2.7.2.3
  (2R)-3-phosphoglycerate + ATP = (2R)-3-phospho-glyceroyl phosphate + ADP [RHEA:14801]
  Location: Cytoplasm
  Evidence for the pathway: by sequence model
Step 3 of 5: 2,3-bisphosphoglycerate-dependent phosphoglycerate mutase, gene gpmA (NMA1801), UniProt Q9JTF2, EC 5.4.2.11
  (2R)-2-phosphoglycerate = (2R)-3-phosphoglycerate [RHEA:15901]
  Function: Catalyzes the interconversion of 2-phosphoglycerate and 3-phosphoglycerate.
  Evidence for the pathway: by sequence model
Step 4 of 5: Enolase, gene eno (NMA1495), UniProt Q9JU46, EC 4.2.1.11
  (2R)-2-phosphoglycerate = phosphoenolpyruvate + H2O [RHEA:10164]
  Cofactors: Mg(2+)
  Location: Cytoplasm. Secreted. Cell surface
  Function: Catalyzes the reversible conversion of 2-phosphoglycerate (2-PG) into phosphoenolpyruvate (PEP). It is essential for the degradation of carbohydrates via glycolysis.
  Evidence for the pathway: by sequence model
